GMP biosynthesis in Chlorobium luteolum (strain DSM 273 / BCRC 81028 / 2530) (Pelodictyon luteolum)

Class: Purine metabolism

Sub-pathway: GMP from XMP (L-Gln route)
Step 1 of 1: GMP synthase [glutamine-hydrolyzing], gene guaA (Plut_1946), UniProt Q3B1J3, EC 6.3.5.2
  XMP + L-glutamine + ATP + H2O = GMP + L-glutamate + AMP + diphosphate + 2 H(+) [RHEA:11680]
  Evidence for the pathway: by sequence model
